Reaction: 1-octadecanoyl-sn-glycero-3-phospho-(1D-myo-inositol) (MNXM1106088) [side 1] = 1-octadecanoyl-sn-glycero-3-phospho-(1D-myo-inositol) (MNXM1106088) [side 2]
Mass and charge balanced. Transport between compartments.
Compounds:
- 1-octadecanoyl-sn-glycero-3-phospho-(1D-myo-inositol) (MNXM1106088; chebi:74243), C27H52O12P, charge -1, SMILES CCCCCCCCCCCCCCCCCC(=O)OC[C@@H](O)COP(=O)([O-])O[C@@H]1[C@H](O)[C@H](O)[C@@H](O)[C@H](O)[C@H]1O

The same reaction in each source database:
- BiGG: 1-Stearoylglycerophosphoinositol [model boundary] = 1-Stearoylglycerophosphoinositol [extracellular]

Names: Exchange of 1-Stearoylglycerophosphoinositol

Source identifiers: BiGG EX_pailste_hs_e
MetaNetX MNXR156959
